Reaction: G00143 + H2O <=> G00144 + Acetate
KEGG reaction R05917

Equation
G00143 + H2O <=> G00144 + Acetate

Compounds
  H2O (C00001, H2O)
  Acetate (C00033, C2H4O2)

Pathways
  Glycosylphosphatidylinositol (GPI)-anchor biosynthesis (map00563)
  Metabolic pathways (map01100)

Modules
  GPI-anchor biosynthesis, core oligosaccharide (M00065)

Enzymes
  N-acetylglucosaminylphosphatidylinositol deacetylase (EC 3.5.1.89)

Orthologs
  N-acetylglucosaminylphosphatidylinositol deacetylase (PIGL, K03434): human PIGL; budding yeast GPI12; Arabidopsis AT2G27340, AT3G58130

Comment
  Same as: R03482
